A KEGG ortholog group

## Pathways
  Two-component system (map02020)
  Quorum sensing (map02024)

## Functional classification
  KEGG Orthology (KO) > Brite Hierarchies > Protein families: metabolism > Protein kinases
  KEGG Orthology (KO) > Brite Hierarchies > Protein families: signaling and cellular processes > Two-component system
  Enzymes > 2. Transferases > 2.7  Transferring phosphorus-containing groups > 2.7.13  Protein-histidine kinases > 2.7.13.3  histidine kinase
  Protein kinases > Histidine kinases > NarL family
  Two-component system > NarL family > FusK-FusR (virulence regulation)

The ortholog described above: two-component system, NarL family, sensor histidine kinase FusK
KEGG ortholog K20263
Symbol: fusK
EC: 2.7.13.3

## Cross-references
  COG: COG3851
  GO: 0000155

## References
  Pacheco AR et al. Fucose sensing regulates bacterial intestinal colonization. Nature 492:113-7 (2012) doi:10.1038/nature11623
